The Sea Anemone Peptide Toxin (APETx) Family (TC 8.B.11)
========================================================

Transporter Classification Database family. Class 8: Accessory Factors Involved in Transport; subclass 8.B: Ribosomally synthesized protein/peptide toxins/agonists that target channels and carriers.

APETx2 inhibits several ASIC3-containing channels at concentrations from 63 nM to 2 microM. Its mode of action is unknown. Nevertheless, APETx2 structure is related to other sea anemone peptides, which act as gating modifiers on Nav and Kv channels (Diochot et al., 2007). Norton (2009) summarizes the various known Sea anemone ion channel blockers and modulators, as well as potent cytolysins.

Potently blocks the H(+)- gated sodium channel ASIC3 (ACCN3). The blockade is rapid and reversible. Does not block isoform ASIC1a and isoform ASIC1b of ASIC1 (ACCN2), or ASIC2 (ACCN1). It also inhibits heteromeric ASIC2b-ASIC3 channel, while it has less affinity for ASIC1b-ASIC3, ASIC1a-ASIC3, and no effect on the ASIC2a-ASIC3 channels.

APETx2 is homologous to APETx1 toxin, a specific peptide of the human ether-a-go-go-related K+ channels and to neurotoxin BcIV (P84919) of Bunodosoma caissarum which induces paralysis in crabs, and the antihypertensive peptides blood depressing substances BdsI and BdsII.